# CitR regulon

Organism: Bacillus amyloliquefaciens FZB42
Source: RegPrecise 3
Regulator type: Transcription factor
Regulation mode: repressor
Size: 2 genes in 2 operons
Method: comparative genomics reconstruction; positions are relative to the first gene's start codon

Regulated operons:
Operon citR
  Site: TAATTAAAACTTTTAATCA at -32 (score 6.3)
  citR (RBAM_009690): Transcriptional regulator of citrate synthase, LysR family
Operon citA
  Site: TGATTAAAAGTTTTAATTA at -90 (score 6.3)
  citA (RBAM_009700): Citrate synthase (si) (EC 2.3.3.1)

Biological process: Citrate metabolism
Regulator family: LysR
Regulator locus tag: RBAM_009690
Regulog: CitR - Bacillales
